TGM2 (transglutaminase 2 (C polypeptide, protein-glutamine-gamma-glutamyltransferase))
Signalling relations curated in SPIKE. Organism: Homo sapiens.

- Interacts with: TUBB2A (IP) [PMID 16189514]; CASP3 (IP) [PMID 16189514]; KPNA3 (IP) [PMID 16713569]; SMAD3 (IP) [PMID 15231748, 16189514]; LTBP1 [PMID 9060478]; ANXA1 (IP) [PMID 16189514]; CDH1 (Y2H) [PMID 17145710]; UBC (IP) [PMID 19183553]; PLCD1 [PMID 10518533]; SPARC (IP) [PMID 16189514]; RB1 (IP) [PMID 16189514]; KPNA4 (IP) [PMID 16189514]; HTT (IP) [PMID 16713569]; ZNF512B (Y2H) [PMID 15231748]; RHOA (IP) [PMID 16189514]; SMAD2 (Y2H) [PMID 15231748]; NME1 (IP) [PMID 19619546]